# Transmembrane Protease Serine 3 (TMPRSS3)
Organism: Homo sapiens
Source: TCDB, family

Members (8):
1. CORIN, HP, HPN, ST14, TMPRSS11A, TMPRSS13, TMPRSS2, TMPRSS3